CPK1
Plasmodium falciparum, iPTMnet

Note: the organism is that of the substrates

Substrates (phosphorylation sites) (1):
- SERA5 (serine repeat antigen 5): T549 (UniProt); PMID 29716996
